Possible Homo sapiens genes, matched automatically to the figure's text: MAP3K13, DAPK3, MAP3K12, DLK1, DBF4, MAP2K4, MAP2K7, MAPK8, MAPK10, MAPK9, MAPK1, MAPK3, MAPK11, MAPK12, MAPK13, MAPK14

Caption: The JNK signaling pathway in the mammalian brain. A MAPKKK, such as DLK, ASK, or MLK, phosphorylates (P) and activates a MAPKK such as MKK4 or MKK7. An activated MAPKK in turn phosphorylates and activates a MAPK such as JNK1, JNK2, or JNK3. Activated JNKs then regulate various phenomena in the brain.
Paper: Diverse Roles of JNK and MKK Pathways in the Brain. Tokiwa Yamasaki, et al. J Signal Transduct. 2012;2012:459265. PMC3307000, F1
Pathway figure: JNK signaling pathway in the mammalian brain
